Reaction: Cyanide + Piperonal <-> 2-(Benzo[d][1,3]dioxol-6-yl)-2(R)-hydroxyacetonitrile (SABIO-RK)

Eriobotrya japonica: (R)-mandelonitrile lyase (EC 4.1.2.10), B7VF77. Source: Purification and characterization of a novel (R)-hydroxynitrile lyase from Eriobotrya japonica (Loquat) (PMID 18540101).
  Piperonal + Cyanide => 2-(Benzo[d][1,3]dioxol-6-yl)-2(R)-hydroxyacetonitrile; tissue seed; cofactor FAD; rate law Michaelis-Menten; pH 4; concentration(Piperonal) 0.044 M, kcat 334 s^-1, kcat/Km(Piperonal) 2.92e+04 M^-1 s^-1, concentration(Cyanide) 0.111 M, Km(Piperonal) 0.0026 M